yatein biosynthesis I

Organisms with evidence: Sinopodophyllum hexandrum
Source: PlantCyc 17.0

Reaction steps:
1. (-)-matairesinol + a reduced [NADPH-hemoprotein reductase] + dioxygen => (-)-pluviatolide + an oxidized [NADPH-hemoprotein reductase] + H2O (EC 1.14.19.72; RXN-16360)
   enzyme: pluviatolide synthase [Podophyllum peltatum], encoded by CYP719A24; evidence: PMID 23161544, 26359402. Note: The CYP719A24 gene of Podophyllum peltatum encodes a cytochrome P450 that catalyzes the formation of the methylenedioxy bridge in (-)-pluviatolide. The gene was cloned, recombinantly expressed in Saccharomyces cerevisiae, and characterized biochemically. The recombinant protein catalyzed the methylenedioxy bridge formation in (-)-matairesinol exclusively, forming (-)-pluviatolide, and was thus named pluviatolide synthase. This reaction is an intermediary step in the formation of podophyllotoxin.
   enzyme: pluviatolide synthase [Sinopodophyllum hexandrum], encoded by CYP719A23; evidence: PMID 23161544, 26359402. Note: The CYP719A23 gene of Sinopodophyllum hexandrum encodes a cytochrome P450 that catalyzes the formation of the methylenedioxy bridge in (-)-pluviatolide. The gene was cloned, recombinantly expressed in Saccharomyces cerevisiae, and characterized biochemically. The recombinant protein catalyzed the methylenedioxy bridge formation in (-)-matairesinol exclusively, forming (-)-pluviatolide, and was thus named pluviatolide synthase. This reaction is an intermediary step in the formation of podophyllotoxin.
2. S-adenosyl-L-methionine + (-)-pluviatolide => S-adenosyl-L-homocysteine + (-)-bursehernin + H+ (EC 2.1.1.323; RXN-16361)
   enzyme: pluviatolide O-methyltransferase [Sinopodophyllum hexandrum], encoded by OMT3; evidence: PMID 26359402. Note: The OMT3 gene of Sinopodophyllum hexandrum was identified by searching RNA-sequencing data for O-methyltransferases that are highly expressed in rhizome, stem, and leaf tissues (the typical expression pattern of genes involved in podophyllotoxin biosynthesis). The four candidates were introduced individually to Nicotiana benthamiana that was engineered to produce high levels of (-)-pluviatolide. Liquid chromatography-mass spectrometry (LC-MS) analysis showed consumption of (-)-pluviatolide only in the presence of the OMT3. The gene was cloned and recombinantly expressed in Escherichia coli, and the recombinant protein was characterized. It was found that the enzyme can also methylate (-)-matairesinol and arctigenin, with much lower activity.
3. (-)-bursehernin + dioxygen + a reduced [NADPH-hemoprotein reductase] => (-)-5'-demethylyatein + H2O + an oxidized [NADPH-hemoprotein reductase] (EC 1.14.14.131; RXN-17347)
   enzyme: bursehernin 5'-hydroxylase [Sinopodophyllum hexandrum], encoded by CYP71CU1; evidence: PMID 26359402. Note: The CYP71CU1 gene of Sinopodophyllum hexandrum was identified by looking for genes whose expression is enhanced in wounded leaves with a similar expression pattern to other genes known to participate in podophyllotoxin biosynthesis. Candidate genes were introduced individually to Nicotiana benthamiana that was engineered to produce high levels of (-)-bursehernin. Disappearance of (-)-bursehernin was found only when CYP71CU1 was present. A comparison of the metabolomes of leaves expressing or not expressing the gene revealed that in the presence of CYP71CU1 (-)-5'-demethyl-yatein was produced, indicating that the gene encodes EC 1.14.13.213, bursehernin 5′-monooxygenase. The gene was then expressed in Saccharomyces cerevisiae and microsomes enriched with the enzyme were isloated. Incubation of (-)-bursehernin with CYP71CU1 and NADPH confirmed the production of the hydroxylated product, (-)-5'-demethyl-yatein.
4. S-adenosyl-L-methionine + (-)-5'-demethylyatein => S-adenosyl-L-homocysteine + (-)-yatein + H+ (EC 2.1.1.330; RXN-17348)
   enzyme: 5'-demethyl-yatein O-methyltransferase [Sinopodophyllum hexandrum], encoded by OMT1 (Phex13114); evidence: PMID 26359402. Note: The OMT1 gene of Sinopodophyllum hexandrum was identified by searching RNA-sequencing data for O-methyltransferases that are highly expressed in rhizome, stem, and leaf tissues (the typical expression pattern of genes involved in podophyllotoxin biosynthesis). The four candidates were introduced individually to Nicotiana benthamiana that was engineered to produce high levels of (-)-pluviatolide. The gene was tested for its ability to methylate (-)-5'-demethyl-yatein by infiltrating (-)-matairesinol into tobacco leaves expressing OMT1 in combination with CYP719A23, OMT3, and CYP71CU1. While in the absence of OMT1 the leaves produced (-)-5'-demethyl-yatein, it could not be detected in leaves that expressed OMT1, and instead accumulation of (-)-yatein was detected. To confirm the activity, the gene was cloned with a His6 tag and recombinantly expressed in Escherichia coli, and the recombinant protein was purified. As expected, incubation of (-)-bursehernin with CYP71CU1 produced (-)-5'-demethyl-yatein, and upon addition of OMT1 and S-adenosyl-L-methionine, (-)-yatein was produced.

Genes (5): CYP719A24, CYP719A23, OMT3, CYP71CU1, OMT1

Identifier: PWY-7748
Pathway class: Yatein Biosynthesis
Linked pathways: (-)-yatein -> (-)-4'-demethyl-epipodophyllotoxin biosynthesis -> 6-methoxypodophyllotoxin biosynthesis; (-)-matairesinol -> matairesinol biosynthesis
Expected taxonomic range: Magnoliopsida
References: PMID 26359402, 20371107, 23161544

Summary:
The lignan (-)-yatein is a typical component of heartwood in angiosperm trees that serves as long-term protectant against pathogen attacks and significantly contributes to the robustness, hence lifespan, of the trees [PMID 20371107]. In addition, yatein is a key intermediate in the formation of podophyllotoxin and its derivatives (see (-)-4'-desmethyl-epipodophyllotoxin biosynthesis), which are important precursors for anti-cancer drugs such as etoposide, teniposide and etopophos [PMID 15378293]. The upper part of the pathway, describing the formation of (-)-matairesinol from coniferyl alcohol, is described in matairesinol biosynthesis. The next enzyme, identified in 2013, is a cytochrome P450 that catalyzes the formation of the methylenedioxy bridge in (-)-pluviatolide [PMID 23161544]. The rest of the pathway's enzymes were identified in a single study two years later. The scientists looked for potential genes involved in the pathway by analyzing RNA sequencing data from the podophyllotoxin-producer Sinopodophyllum hexandrum for specific types of enzymes (methyltransferases, cytochrome P450 hydroxylases, oxoglutarate-dependent dioxygenases and polyphenol oxidases) that are highly expressed in rhizome, stem, and leaf tissues (the typical expression pattern of genes involved in podophyllotoxin biosynthesis) [PMID 26359402]. Candidate enzymes were tested initially by Agrobacterium-mediated transient expression in Nicotiana benthamiana. Combinatorial expression was accomplished by coinfiltrating multiple Agrobacterium strains, each harboring a different expression construct. Since the host did not produce sufficient amounts of the starting compound (-)-matairesinol, this compound was also infiltrated into leaves expressing the different constructs. Using this technique, the researchers were able to identify the next six enzymatic steps (the last three are described in (-)-4'-desmethyl-epipodophyllotoxin biosynthesis) and to synthesize (-)-yatein, (-)-deoxypodophyllotoxin and even (-)-4'-demethyl-epipodophyllotoxin, the etoposide aglycone, in the tobacco plant [PMID 26359402].
